5-chloro-1,2,4-trihydroxybenzene chloride-lyase
KEGG reaction R05388

Equation
5-Chloro-1,2,4-trihydroxybenzene <=> 2-Hydroxy-1,4-benzoquinone + Hydrochloric acid

Compounds
* Hydrochloric acid (C01327, HCl)
* 5-Chloro-1,2,4-trihydroxybenzene (C07102, C6H5ClO3)
* 2-Hydroxy-1,4-benzoquinone (C07103, C6H4O3)

Substrate-product pairs
* 5-Chloro-1,2,4-trihydroxybenzene / 2-Hydroxy-1,4-benzoquinone (RC01354)

Pathways
* Chlorocyclohexane and chlorobenzene degradation (map00361)
* Metabolic pathways (map01100)
* Microbial metabolism in diverse environments (map01120)

Enzymes
* (EC 4.5.1.-)
